yybST-rplI
Bacillus subtilis 168, DBTBS 4.1

Genes
Genes Synonyms Direction Genome position Function COG ID
yybS
- 4165659..4166588 COG4241S
yybT
- 4163643..4165622 COG3887T
rplI
- 4163197..4163646 COG0359J

Operon evidence: Northern blotting
Reference: BSORF
Comments: Northern blotting results in BSORF suggest the presence of an internal promoter in front of rplI

Promoters

No Data

Terminator

Terminator sequence Absolute position Position from stop codon Free energy [kcal/mol] Downstream of
GAAAAGAGGCTTGGATTCATCCAAGCCTCTTTTTTTATTCCACG
     >>>>>>>>>>    <<<<<<<<<<
4163166..4163189
8..31
-19.4
rplI
